Organism: Pseudomonas aeruginosa PAO1
Location: Cytoplasmic
General function: regulation of transcription, DNA-templated
Specific function: DNA binding, sequence-specific DNA binding transcription factor activity

## Gene Ontology
Function: DNA binding; sequence-specific DNA binding transcription factor activity
Process: regulation of transcription, DNA-templated

Protein: probable transcriptional regulator (PA4074)